Shkbp1 (MGI:MGI:2385803)
Organism: Mus musculus
Type: Gene Ontology causal activity model

Annotated activities:
- Shkbp1 has protein binding; input Grb2 [PMID 11152963]
- Shkbp1 has protein binding; input Sh3kbp1 [PMID 11152963]
Other statements:
- Shkbp1 has no recorded location [GO_REF:0000015]